Cellulose degradation in Caldicellulosiruptor owensensis (strain ATCC 700167 / DSM 13100 / OL)

Class: Glycan metabolism

Member: Multifunctional glycoside hydrolase, gene Calow_0296, UniProt E4Q361, EC 3.2.1.21, 3.2.1.23, 3.2.1.37, 3.2.1.74, 3.2.1.91
  Hydrolysis of terminal, non-reducing beta-D-glucosyl residues with release of beta-D-glucose. PMID:27141233
  Hydrolysis of terminal non-reducing beta-D-galactose residues in beta-D-galactosides. PMID:27141233
  Hydrolysis of (1->4)-beta-D-xylans, to remove successive D-xylose residues from the non-reducing termini. PMID:27141233
  Hydrolysis of (1->4)-linkages in (1->4)-beta-D-glucans, to remove successive glucose units. PMID:27141233
  Hydrolysis of (1->4)-beta-D-glucosidic linkages in cellulose and cellotetraose, releasing cellobiose from the non-reducing ends of the chains. PMID:27141233
  Regulation: Slight activation by Mn(2+), Ni(2+) and K(+). Slight inhibition by Fe(3+), Zn(2+), Co(2+), Mg(2+), Cu(2+), Na(+) and NH4(+).
  Function: Has high beta-D-glucosidase, exoglucanase, beta-D-xylosidase, beta-D-galactosidase, and transgalactosylation activities in vitro. Has a very broad substrate specificity with the highest activity with p-nitrophenyl beta-D-galactopyranoside (pNPGal) as substrate. Active with pNP-beta-D-glucopyranoside (pNPGlu), pNP-beta-D-cellobioside (pNPC), lactose, pNP-beta-D-xylopyranoside (pNPX) and cellobiose in the order of decreasing activity, respectively. Very low activity with soluble polysaccharides synanthrin and locust bean gum. Very low, but detectable activity with insoluble substrates such as cotton and filter paper. No activity with pNP-alpha-L-arabinofuranoside (pNPAr) or carboxymethylcellulose (CMC) as substrates. Synthesizes galactooligosaccharides (GalOS) from lactose. Hydrolyzes pretreated corn stover releasing both glucose and xylose. This multifunctional enzyme may provide C.owensensis the benefit of utilizing a wide variety of available carbon sources in its natural growing environment as the ability to convert a wide range of soluble oligosaccharides to monoses is required in order to assimilate them.
  Evidence for the pathway: experimental (PMID:27141233)
